Ortholog: Asfivirus FAD-linked sulfhydryl oxidase
KEGG ortholog K26428
Symbol: B119L
EC: 1.8.3.2
